KCNJ5 (Homo sapiens): relations recorded in PathBank
The pairs below are inferred automatically from reactions and complexes. Any citations are for those, not for the pair itself.

KCNJ5 catalyses a step that follows the step catalysed by SLC12A1 [PMID 7629105, 8640224, 9023774, 9230439, 9452476, 9831708 and 53 more].
KCNJ5 catalyses a step that precedes the step catalysed by SLC12A1 [PMID 7629105, 8640224, 9023774, 9230439, 9355073, 9452476 and 55 more].